# Vorasidenib
KEGG drug group DG03113

Class
* Antineoplastic
* DG03328  Isocitrate dehydrogenase inhibitor
* Metabolizing enzyme substrate
* DG01892  CYP1A2 substrate
* DG02919  CYP2B6 substrate
* DG02918  CYP2C8 substrate
* DG01642  CYP2C9 substrate
* DG01639  CYP2C19 substrate
* DG01644  CYP2D6 substrate
* DG01633  CYP3A/CYP3A4 substrate

Members
* D11834  Vorasidenib (USAN/INN)
* D11835  Vorasidenib citrate (USAN); Vorasidenib citric acid hydrate (JAN)  <JP/US>

Comment
* ATC code: L01XM04
